ADP-L-glycero-beta-D-manno-heptose biosynthesis in Vibrio vulnificus (strain CMCP6)

Class: Nucleotide-sugar biosynthesis

Sub-pathway: ADP-L-glycero-beta-D-manno-heptose from D-glycero-beta-D-manno-heptose 7-phosphate
Step 1 of 4: Bifunctional protein HldE, gene hldE (VV1_0613), UniProt Q8DEH7, EC 2.7.1.167, 2.7.7.70
  D-glycero-beta-D-manno-heptose 7-phosphate + ATP = D-glycero-beta-D-manno-heptose 1,7-bisphosphate + ADP + H(+) [RHEA:27473]
  D-glycero-beta-D-manno-heptose 1-phosphate + ATP + H(+) = ADP-D-glycero-beta-D-manno-heptose + diphosphate [RHEA:27465]
  Evidence for the pathway: by sequence model
Step 3 of 4: Bifunctional protein HldE, gene hldE (VV1_0613), UniProt Q8DEH7, EC 2.7.1.167, 2.7.7.70
  D-glycero-beta-D-manno-heptose 7-phosphate + ATP = D-glycero-beta-D-manno-heptose 1,7-bisphosphate + ADP + H(+) [RHEA:27473]
  D-glycero-beta-D-manno-heptose 1-phosphate + ATP + H(+) = ADP-D-glycero-beta-D-manno-heptose + diphosphate [RHEA:27465]
  Evidence for the pathway: by sequence model
Step 4 of 4: ADP-L-glycero-D-manno-heptose-6-epimerase, gene hldD (VV1_0796), UniProt Q8DE09, EC 5.1.3.20
  ADP-D-glycero-beta-D-manno-heptose = ADP-L-glycero-beta-D-manno-heptose [RHEA:17577]
  Cofactors: NADP(+)
  Evidence for the pathway: by sequence model
